Glycine biosynthesis in Burkholderia pseudomallei (strain K96243)

Class: Amino-acid biosynthesis

Sub-pathway: glycine from L-serine
Step 1 of 1: Serine hydroxymethyltransferase 1, gene glyA1 (BPSL2758), UniProt Q63RB4, EC 2.1.2.1
  (6R)-5,10-methylene-5,6,7,8-tetrahydrofolate + glycine + H2O = (6S)-5,6,7,8-tetrahydrofolate + L-serine [RHEA:15481]
  Cofactors: pyridoxal 5'-phosphate
  Location: Cytoplasm
  Function: Catalyzes the reversible interconversion of serine and glycine with tetrahydrofolate (THF) serving as the one-carbon carrier. This reaction serves as the major source of one-carbon groups required for the biosynthesis of purines, thymidylate, methionine, and other important biomolecules. Also exhibits THF-independent aldolase activity toward beta-hydroxyamino acids, producing glycine and aldehydes, via a retro-aldol mechanism.
  Evidence for the pathway: by sequence model
Step 1 of 1: Serine hydroxymethyltransferase 2, gene glyA2 (BPSS0547), UniProt Q63MV1, EC 2.1.2.1
  (6R)-5,10-methylene-5,6,7,8-tetrahydrofolate + glycine + H2O = (6S)-5,6,7,8-tetrahydrofolate + L-serine [RHEA:15481]
  Cofactors: pyridoxal 5'-phosphate
  Location: Cytoplasm
  Evidence for the pathway: by sequence model
